MNXR100800: Alpha-L-iduronidase, lysosomal

Reaction: Chondroitin sulfate B / dermatan sulfate (IdoA2S-GalNAc4S), degradation product 3 + H2O = aldehydo-L-iduronate + Chondroitin sulfate A (GalNAc4S-GlcA), degradation product 3
Not balanced or not checked.
Compounds:
- Chondroitin sulfate B / dermatan sulfate (IdoA2S-GalNAc4S), degradation product 3 (MNXM10942; biggM:cs_b_deg3)
- H2O (WATER; mnx:WATER), H2O, charge 0, SMILES [H]O[H]
- aldehydo-L-iduronate (MNXM727431; chebi:21338), C6H9O7, charge -1, SMILES O=C[C@H](O)[C@@H](O)[C@H](O)[C@@H](O)C(=O)[O-]
- Chondroitin sulfate A (GalNAc4S-GlcA), degradation product 3 (MNXM8399; biggM:cs_a_deg3)

The same reaction in each source database:
- BiGG IDOAASE4ly (Alpha-L-iduronidase, lysosomal): Chondroitin sulfate A (GalNAc4S-GlcA), degradation product 3 + L-Iduronate = Chondroitin sulfate B / dermatan sulfate (IdoA2S-GalNAc4S), degradation product 3 + H2O H2O
